2,3-dimethoxy-6,6-dimethyl-5,6-dihydrobenzo(7,8)indolizino (2,3-b)quinoxaline
Mus musculus, Comparative Toxicogenomics Database, MeSH C475470

Interactions in context:
- 2,3-dimethoxy-6,6-dimethyl-5,6-dihydrobenzo(7,8)indolizino (2,3-b)quinoxaline binds to and results in decreased activity of IL5RA protein (PMID 15790522)
